Ortholog: 4-hydroxy-2-oxovalerate/4-hydroxy-2-oxohexanoate aldolase
KEGG ortholog K18365
Symbol: bphI, xylK, nahM, tesG
EC: 4.1.3.39, 4.1.3.43

[Reactions catalysed]
  Acetaldehyde + Pyruvate <=> 4-Hydroxy-2-oxopentanoate (R00750)
  Propanal + Pyruvate <=> 4-Hydroxy-2-oxohexanoic acid (R05298)

[Pathways]
  Benzoate degradation (map00362)
  Dioxin degradation (map00621)
  Xylene degradation (map00622)
  Steroid degradation (map00984)
  Metabolic pathways (map01100)
  Microbial metabolism in diverse environments (map01120)
  Degradation of aromatic compounds (map01220)

[Modules]
  Catechol meta-cleavage, catechol => acetyl-CoA / 4-methylcatechol => propanoyl-CoA (M00569)

[Functional classification]
  Enzymes > 4. Lyases > 4.1  Carbon-carbon lyases > 4.1.3  Oxo-acid-lyases > 4.1.3.39  4-hydroxy-2-oxovalerate aldolase
  Enzymes > 4. Lyases > 4.1  Carbon-carbon lyases > 4.1.3  Oxo-acid-lyases > 4.1.3.43  4-hydroxy-2-oxohexanoate aldolase
  Dioxygenases [br01602.html] > Dioxygenases in aromatic ring cleavage

[Cross-references]
  COG: COG0119
  GO: 0008701

[References]
  Horinouchi M et al. Identification of 9,17-dioxo-1,2,3,4,10,19-hexanorandrostan-5-oic acid, 4-hydroxy-2-oxohexanoic acid, and 2-hydroxyhexa-2,4-dienoic acid and related enzymes involved in testosterone degradation in Comamonas testosteroni TA441. Appl Environ Microbiol 71:5275-81 (2005) doi:10.1128/AEM.71.9.5275-5281.2005
